Organism: Homo sapiens
Source: HPA subcellular, main location

Members (2):
CC2D2A, DNAI2

Category: Connecting piece;Mid piece